Carboxy-terminal domain protein kinase complex
Organism: Saccharomyces cerevisiae S288C
Complex Portal accession: CPX-1710
Also called: C-terminal domain kinase I complex; CTD kinase; CTDK-I; Ctk1p complex; Ctk complex; CTDK complex; Trimeric positive transcription elongation factor complex b

Cyclin-dependent protein that phosphorylates RNA polymerase II (RNAPII, CPX-2662) on the carboxyl-terminal repeat domain (CTD) of its largest subunit RPB1 (P04050), which is important for efficient transcription elongation, mRNA 3′-end processing, and transcription termination of small noncoding RNAs. Also plays a role in RNA polymerase I (RNAPI, CPX-1664) transcription. Increases the correct decoding of mRNA during translation elongation by phosphorylating residue Ser-238 of RPS2 (P25443), a protein of the small ribosomal subunit (CPX-1599). Directs the association of SET2 (P46995) to RNAP II, which results in the establishment of H3K36 methylation and deacetylated chromatin in the bodies of genes. Also regulates SET1-mediated H3K4 methylation which marks the 5′ end of transcribed genes, promoting association of chromatin-remodeling and histone-modifying enzymes.

Properties: Both the CTK2 cyclin and CTK3 are required for CTK1 kinase activation. CTK2 and CTK3 physical interaction is required to protect both subunits from degradation, and both interact independently with CTK1.

Gene Ontology: mRNA 3'-end processing (GO:0031124); positive regulation of transcription by RNA polymerase I (GO:0045943); positive regulation of transcription by RNA polymerase II (GO:0045944); cyclin-dependent protein serine/threonine kinase activity (GO:0004693); RNA polymerase II CTD heptapeptide repeat kinase activity (GO:0008353); carboxy-terminal domain protein kinase complex (GO:0032806)

Components:
CTK2 (CTD kinase subunit beta, UniProt P46962)
CTK3 (CTD kinase subunit gamma, UniProt P46963)
CTK1 (CTD kinase subunit alpha, UniProt Q03957)

EC: 2.7.11.23
Rhea reactions: RHEA:10216
Evidence: physical interaction evidence used in manual assertion (ECO:0000353); intact:EBI-2429681
References: PMID 16721054